Glaucoma as a metabolic optic neuropathy: making the case for nicotinamide treatment in glaucoma
Glaucoma as a metabolic optic neuropathy: making the case for nicotinamide treatment in glaucoma. Pete A Williams, et al. J Glaucoma. ;26(12):1161-1168. PMC5854489, F3

The chemical structure of nicotinamide adenine dinucleotide (NAD) (top left) and four major NAD precursors; nicotinic acid (NA), nicotinamide (NAM), nicotinamide mononucleotide (NMN), and nicotinamide riboside (NR) (top right). NAD can be produced de novo from dietary tryptophan. Alternatively NAD can be produced through two other core pathways; the Preiss-Handler pathway from NA, or through the salvage pathway from NAM (bottom panel). NAM is available in diet and readily absorbed as a major NAD precursor through the salvage pathway in vivo. Enzymes: NAPRT, nicotinic acid phosphoribosyltransferase; NADSYN, NAD synthetase 1; NAMPT, nicotinamide phosphoribosyltransferase; NMNAT1, -2, and -3 nicotinamide nucleotide adenylytransferases 1, 2 and 3; NRK1, -2, nicotinamide riboside kinases (mouse gene names Nmrk1, -2); NP, purine nucleoside phosphorylase.

Text mining of the figure suggests these Homo sapiens genes: NMNAT1, NMNAT3, NMNAT2, NADSYN1, NAMPT
